Reaction: NADH (MNXM10) + H(+) (MNXM1) + L-glucono-1,5-lactone (MNXM56484) = aldehydo-L-glucose (MNXM40587) + NAD(+) (MNXM8)
Mass and charge balanced.

The same reaction in each source database:
- SABIO-RK: NAD+ + L-Glucose = NADH + H+ + L-Glucono-1,5-lactone

Names: scyllo-inositol 2-dehydrogenase (NAD(+))
EC numbers: 1.1.1.370 (scyllo-inositol 2-dehydrogenase (NAD(+)))
Source identifiers: SABIO-RK 15731
MetaNetX MNXR195120
